Bloc1s6 mouse PMID:19381131
GO-CAM causal activity model. Organism: Mus musculus.

Activities:
1. activity of Bloc1s6 [mutant phenotype: PMID 19381131]
   is causally upstream of or within lung alveolus development [mutant phenotype: PMID 19381131]

2. activity of Bloc1s6 [mutant phenotype: PMID 19381131]
   is causally upstream of or within response to activity [mutant phenotype: PMID 19381131]

3. activity of Bloc1s6 [mutant phenotype: PMID 19381131]
   is causally upstream of or within multicellular organism growth [mutant phenotype: PMID 19381131]

4. activity of Bloc1s6 [mutant phenotype: PMID 19381131]
   is causally upstream of or within respiratory system process [mutant phenotype: PMID 19381131]

Gene products: Bloc1s6